Organism: Mus musculus
Source: CORUM 5.0

Subunits:
Pik3cd
Pik3r1
Trat1

Complex: Pik3cd-Pik3r1-Trat1 complex